# Dibenz[c,h]acridine
KEGG compound C20122
Also called: 14-Azadibenz[a,j]anthracene; 3,4:5,6-Dibenzacridine

## Properties
* Formula: C21H13N
* Exact mass: 279.1048
* Mol weight: 279.3346

## Cross-references
* CAS: 224-53-3
* PubChem: 135626582
* ChEBI: 196267
